Regulon: Zur regulon
Species: Rhodococcus erythropolis PR4
Database: RegPrecise 3
Biological process: Zinc homeostasis
Effector: Zinc ion, (Zn2+)
Regulator family: FUR
Regulator locus tag: RER_37100
Regulog: Zur - Nocardiaceae
Regulator type: Transcription factor
Regulation mode: repressor
Size: 12 genes in 5 operons
Method: comparative genomics reconstruction; positions are relative to the first gene's start codon

Regulated operons:
Operon znuA-znuC-znuB
  Site: TAACGGTAACGGTTTCCAATA at -56 (score 5.3)
  znuA (RER_07030): Zinc ABC transporter, periplasmic-binding protein ZnuA
  znuC (RER_07020): Zinc ABC transporter, ATP-binding protein ZnuC
  znuB (RER_07010): Zinc ABC transporter, inner membrane permease protein ZnuB
Operon yciC3
  Site: TAATGACAATGGTTACCATTA at -25 (score 5.7)
  yciC3 (RER_14090): Putative metal chaperone, involved in Zn homeostasis, GTPase of COG0523 family
Operon nfa23280
  Site: CTTTGACAATCATTTACATTA at -39 (score 5)
  nfa23280 (RER_54290): WD40/YVTN repeat-like-containing domain
Operon rpmB2-rpmG2-rpsN2-rpsR2
  Sites: TTCTGGGAATGATTGTCATTA at -95 (score 5.1); TGTCGAAAACGATTGTCATCT at -41 (score 5.5)
  rpmB2 (RER_44030): LSU ribosomal protein L28p
  rpmG2 (RER_44040): LSU ribosomal protein L33p
  rpsN2 (RER_44050): SSU ribosomal protein S14p (S29e)
  rpsR2 (RER_44060): SSU ribosomal protein S18p
Operon yciC-rpmE2-rpmF2
  Sites: AGATGACAATCGTTTTCGACA at -84 (score 5.5); TAATGACAATCATTCCCAGAA at -30 (score 5.1)
  yciC (RER_44020): Putative metal chaperone, involved in Zn homeostasis, GTPase of COG0523 family
  rpmE2 (RER_44010): LSU ribosomal protein L31p
  rpmF2 (RER_44000): LSU ribosomal protein L32p
